# The Saponin (Saponin) Family (TC 1.D.8)

Transporter Classification Database family. Class 1: Channels/Pores; subclass 1.D: Non-Ribosomally Synthesized Channels.

Saponins are antifungal agents found in high levels in healthy plants. They may also have insecticidal, molluscicidal and piscicidal activities. They are glycosylated compounds, widely distributed in the plant kingdom, which can be divided into three major groups, depending on the structure of the aglycone: triterpenoids, steroids, and steroidal glycoalkaloids. Digitonin is a steroid saponin from foxglove. The best studied saponins are from oats and tomatoes. Oats have both triterpenoid saponins (ie avenacins (A-1, B-1, A2 and B2) and steroidal avenacosides (avenacosides A and B). Tomatoes have the steroidal glycoalkaloid, α-tomatine. The toxic action of saponins to fungi is associated with their ability to complex with membrane steroids and cause pore-formation. Plants may protect themselves from their own saponins by sequestering them in vacuoles, the membrane of which have altered sterol compositions.

Glycyrrhizin (glycyrrhizic acid or glycyrrhizinic acid) is the chief sweet-tasting constituent of Glycyrrhiza glabra (liquorice) root. Structurally, it is a saponin used as an emulsifier and gel-forming agent in foodstuffs and cosmetics (Li et al. 2010). The absorption enhancement effect of diammonium glycyrrhizinate may be attributed to inhibition of the activity of P-glycoprotein (Chen et al. 2009). Glycyrrhizin is extracted from licorice root and displays a wide spectrum of biological activity. It has been used in traditional medicine since ancient times. Now glycyrrhizin attracts additional attention as a novel multifunctional drug delivery system. Selyutina et al. 2020 have established that glycyrrhizin interaction with dipalmitoylphosphatidylcholine lipid bilayers leads to changes in lipid mobility and the phase transition temperature. A glycyrrhizin molecule can integrate into a lipid bilayer and form stable aggregates.